Reciprocal regulation of TGFB and Jak-Stat signaling
Role of TGFβ signaling in the pathogenesis of Alzheimer’s disease. Rommy von Bernhardi, et al. Front Cell Neurosci. 2015;9:426. PMC4623426, F5

Reciprocal regulation of TGFβ and Jak-Stat signaling. Crosstalk between IFNγ- and TGFβ1- induced signaling pathways. IFNγ activates JAK-STAT1 pathway, increasing pSTAT1tyr, which will translocate to the nucleus and activate transcription of several cytokines and other mediators and receptors involved in inflammatory activation. In addition, it will also activate pERKs and to a lesser extent pP38. ERK and P38 MAPKs potentiate STAT1 activation and induce inducible nitric oxide synthase (iNOS), increasing production of NO, as well as production of . IFNγ-induced signaling pathway inhibits TGFβ1-Smad signaling by inducing its endogenous inhibitor Smad7 (see Figure ) and through inhibition by ERK. On the other hand, TGFβ1, through the activation of the Smad3 pathway, inhibits IFNγ-induced STAT1 activation via a MKP-1-mediated inhibition of ERK1/2 and iNOS expression, reducing production of NO and . In aging, there are increased levels of IFNγ, inhibiting activation of the TGFβ1-Smad signaling pathway, as well as a reduced activation of TGFβ1-Smad, which will result in a reduced regulation of MAPKs (and NF-κB pathways as shown in the previous figure).

Candidate Homo sapiens genes, from OCR of the figure and alias matching: IFNG, STAT1, TF
